# acetyl-CoA:fumigaclavine B O-acetyltransferase
KEGG reaction R10200

[Equation]
Acetyl-CoA + Fumigaclavine B <=> CoA + Fumigaclavine A

[Compounds]
  CoA (C00010, C21H36N7O16P3S)
  Acetyl-CoA (C00024, C23H38N7O17P3S)
  Fumigaclavine A (C20436, C18H22N2O2)
  Fumigaclavine B (C20437, C16H20N2O)

[Substrate-product pairs]
  CoA / Acetyl-CoA (RC00004)
  Fumigaclavine A / Fumigaclavine B (RC00055)

[Pathways]
  Indole alkaloid biosynthesis (map00901)
  Metabolic pathways (map01100)
  Biosynthesis of secondary metabolites (map01110)

[Modules]
  Fumigaclavine biosynthesis, chanoclavine-I aldehyde => fumigaclavine C (M00964)

[Enzymes]
  fumigaclavine B O-acetyltransferase (EC 2.3.1.205)

[Orthologs]
  fumigaclavine B O-acetyltransferase (FGAAT, K19184)

[Cross-references]
  RHEA: 34270
